ABCC8: pathway-derived functional interactions
Reactome functional interaction network. Organism: Homo sapiens.

ABCC8 is acted on by [activation] PRKACA, PRKACB, PRKACG, RAPGEF3, RAPGEF4.
ABCC8 is functionally linked, without direction, to [same complex] KCNJ11, KCNJ8.